Magnesium
Telescopium telescopium, Comparative Toxicogenomics Database, MeSH D008274

Effects on cell and tissue processes:
- Magnesium results in decreased xenobiotic metabolic process, in Bodily Secretions (PMID 26034680)
- [Magnesium results in decreased xenobiotic metabolic process] which results in increased acetylation of 4-Aminobenzoic Acid, in Bodily Secretions (PMID 26034680)
